Reaction: 1,4-benzoquinones (CHEBI:132124) + hydron (CHEBI:15378) + hydrosulfide (CHEBI:29919) => sulfur atom (CHEBI:26833) + hydroquinones (CHEBI:24646)

Catalytic residues:
- Asp215 (Asp215 in PDB 3h8i chain A, CATH 3.50.50.60): activator, hydrogen bond acceptor, hydrogen bond donor, proton acceptor, proton donor
- Cys178 (Cys178 in PDB 3h8i chain A, CATH 3.50.50.60): activator, covalently attached, electrofuge, electrophile, nucleofuge, nucleophile
- Cys350 (Cys350 in PDB 3h8i chain A, CATH 3.50.50.60): activator, covalently attached, electrofuge, electrophile
- Asp353 (Asp353 in PDB 3h8i chain A, CATH 3.50.50.60): activator, hydrogen bond acceptor, hydrogen bond donor, proton acceptor, proton donor, proton relay
- Cys129 (Cys129 in PDB 3h8i chain A, CATH 3.50.50.60): activator, covalently attached
- Lys386 (Lys386 in PDB 3h8i chain A): activator

Mechanism proposal 1 (rating 3 of 3): This enzyme has the highest activity with caldariella quinone and decylubiquinone, and lower activity with naphtoquinones. The substrate hydrogen sulfide is deprotonated by Asp353, activating the sulfur as a nucleophile towards the protein disulfide bridge. The anionic Cys178A attacks the C4 position of FAD, initiating protonation of the N5 position. The Cys350 dithiolate acts as a nucleophile towards the enzyme cofactor adduct, forming a three centre sulfur intermediate and the reduced form of FAD. Ubiquinone, the physiological electron acceptor accepts a hydride from reduced FAD, regenerating the cofactor for the next round of sulfide oxidiation. Only the first four steps are shown, but this enzyme catalyses several successive rounds of catalysis, until the polysulfide product on the active site Cys residues exceeds a critical length.
Step 1. The substrate hydrogen sulfide is deprotonated by Asp353, activating the sulfur as a nucleophile towards the protein disulfide bridge. The sulfide oxidation occurs on the re face of the FAD cofactor [PMID:19438211].
Step 2. The anionic Cys178A attacks the C4 position of FAD, initiating protonation of the N5 position.
Step 3. The Cys350 dithiolate acts as a nucleophile towards the enzyme cofactor adduct, forming a three centre sulfur intermediate and the reduced form of FAD. The steric bulk brought about by the presence of an elongated sulfur chain attached Cys350A directs the anionic Cys178A towards nucleophilic attack at Cys350A, reforming the active site disulfide bridge.
Step 4. Ubiquinone, the physiological electron acceptor accepts a hydride from reduced FAD, regenerating the cofactor for the next round of sulfide oxidiation. While potential proton donors to the ubiquinone identified in Acidithiobacillus ferrooxidans are conserved in the Acidianus ambivalens homolouge listed here, no general base to the FAD cofactor has been suggested in either case [PMID:20303979].
Chemical components: bimolecular nucleophilic addition, enzyme-substrate complex formation, native state of cofactor regenerated, overall product formed, bimolecular nucleophilic substitution, hydride transfer, enzyme-substrate complex cleavage, cofactor used, overall reactant used, intermediate formation, proton transfer
References: (PMID:19487671); (PMID:20303979); (PMID:19438211)

The enzyme is sulfide:quinone oxidoreductase (EC 1.8.5.4), M-CSA entry 320. Reference protein: sqr (Q7ZAG8) of Acidianus ambivalens (Desulfurolobus ambivalens).
Catalyses the oxidation of sulfides, such as hydrogen sulfide, with the help of a quinone to form sulfur globules. Consecutive reaction cycles lead to the accumulation of a polysulfide product on the active site Cys residues; these products are released when they exceed a critical length, typically as cyclooctasulfur. This is an important step in anoxygenic bacterial photosynthesis.
